Relations of Homo sapiens P4HA3 in KEGG, through Pathway Commons
These relations were computed from reaction records, so a cited paper may support only one of the underlying steps.

P4HA3 catalyses a step that follows the step catalysed by BBOX1; NIT2; OXCT2; PLOD1; PLOD2; PLOD3; TMLHE.
P4HA3 catalyses a step that precedes the step catalysed by BBOX1; L2HGDH; OXCT2; PARS2; PLOD1; PLOD2; PLOD3; TMLHE.